Chloroxine (USAN)
KEGG drug D03472
Also called: Capitrol (TN)

Properties:
Formula: C9H5Cl2NO
Exact mass: 212.9748
Mol weight: 214.04

Efficacy:
Antiseborrheic

Cross-references:
CAS: 773-76-2
PubChem: 17397609
LigandBox: D03472
NIKKAJI: J7.088B
